Bladder cancer cells
Organism: Homo sapiens
Source: UniProt tissue, tissue

Members (3):
1. DEPDC1, KIF20B, PRC1